Left side:
- 1-hexadecanoyl-2-(9Z-octadecenoyl)-sn-glycero-3-phosphoethanolamine [1-hexadecanoyl-2-(9Z-octadecenoyl)-sn-glycero-3-phosphoethanolamine zwitterion]: CHEBI:73007; formula C39H76NO8P, charge 0; SMILES CCCCCCCC/C=C\CCCCCCCC(=O)O[C@H](COC(=O)CCCCCCCCCCCCCCC)COP(=O)([O-])OCC[NH3+]
- L-serine [L-serine zwitterion]: CHEBI:33384; formula C3H7NO3, charge 0; SMILES [NH3+][C@@H](CO)C(=O)[O-]
Right side:
- 1-hexadecanoyl-2-(9Z-octadecenoyl)-sn-glycero-3-phospho-L-serine [1-palmitoyl-2-oleoyl-sn-glycero-3-phosphoserine(1−)]: CHEBI:75029; formula C40H75NO10P, charge -1; SMILES CCCCCCCC/C=C\CCCCCCCC(=O)O[C@H](COC(=O)CCCCCCCCCCCCCCC)COP(=O)([O-])OC[C@H]([NH3+])C(=O)[O-]
- ethanolamine [ethanolaminium(1+)]: CHEBI:57603; formula C2H8NO, charge 1; SMILES [NH3+]CCO
Reaction SMILES (left to right): [H][C@@](COC(=O)CCCCCCCCCCCCCCC)(COP(=O)([O-])OCC[NH3+])OC(=O)CCCCCCC/C=C\CCCCCCCC.[NH3+][C@@H](CO)C(=O)[O-]>>CCCCCCCC/C=C\CCCCCCCC(=O)O[C@H](COC(=O)CCCCCCCCCCCCCCC)COP(=O)([O-])OC[C@H]([NH3+])C(=O)[O-].[NH3+]CCO
Status: approved, chemically balanced.

Enzymes curated in Swiss-Prot (7 proteins, 7 organisms):
- Mus musculus (Mouse): Ptdss2, Phosphatidylserine synthase 2 (Q9Z1X2; physiological direction left-to-right; experimental; PMID:23071296)
- Cricetulus griseus (Chinese hamster) (Cricetulus barabensis griseus): PTDSS2, Phosphatidylserine synthase 2 (O08888; physiological direction left-to-right; by similarity)
- Danio rerio (Zebrafish) (Brachydanio rerio): ptdss2, Phosphatidylserine synthase 2 (E7EY42; physiological direction left-to-right; by similarity)
- Gallus gallus (Chicken): PTDSS1, Phosphatidylserine synthase 2 (E1BYA3; physiological direction left-to-right; by similarity)
- Homo sapiens (Human): PTDSS2, Phosphatidylserine synthase 2 (Q9BVG9; physiological direction left-to-right; by similarity)
- Rattus norvegicus (Rat): Ptdss2, Phosphatidylserine synthase 2 (B2GV22; physiological direction left-to-right; by similarity)
- Xenopus tropicalis (Western clawed frog) (Silurana tropicalis): ptdss2, Phosphatidylserine synthase 2 (Q08D11; physiological direction left-to-right; by similarity)

Literature: PMID:23071296

These participants make up RHEA:41484: 1-hexadecanoyl-2-(9Z-octadecenoyl)-sn-glycero-3-phosphoethanolamine + L-serine = 1-hexadecanoyl-2-(9Z-octadecenoyl)-sn-glycero-3-phospho-L-serine + ethanolamine
